Magi2 (MGI:MGI:1354953)
Organism: Mus musculus
Type: Gene Ontology causal activity model

Annotated activities:
- Magi2 has activin receptor binding; input Acvr2a [physical interaction: PMID 10681527]
- Magi2 acts causally upstream of or within signal transduction [physical interaction: PMID 10681527]